Organism: Homo sapiens

Regulation collected from pathway and interaction resources:
1. PTPN6 (Tyrosine-protein phosphatase non-receptor type 6) activates (majority of sources) or inhibits [this gene product] [DEPOD, DOMINO, HINT, HPRD, IntAct, Lit-BM-17, SIGNOR, SPIKE, SignaLink3; PMID 11266449, 17416557, 23331499]
2. ABL1 (Tyrosine-protein kinase ABL1) acts on [this gene product] [HPRD, PhosphoPoint; PMID 11266449]
3. PTPN1 (Tyrosine-protein phosphatase non-receptor type 1) inhibits [this gene product] [DOMINO, SIGNOR, SPIKE; PMID 17416557]
4. [this gene product] ([this gene product]) acts on [this gene product] [HINT, iPTMnet; PMID 35920716]
5. Signalling regulators without a cited paper, each activates [this gene product]: CAT [Cui2007, Wang]; SENP5, UCN3 [Wang]
6. E2F4 (Transcription factor E2F4) regulates transcription of [this gene product] [HTRIdb; PMID 17531812]
7. FOXP3 (Forkhead box protein P3) regulates transcription of [this gene product] [HTRIdb; PMID 20554955]
8. RBMX (RNA-binding motif protein, X chromosome) represses transcription of [this gene product] [TRRUST; PMID 16707624]
9. hsa-miR-101-3p targets the mRNA of [this gene product] [miRTarBase; PMID 32308563]
10. hsa-miR-23b-3p targets the mRNA of [this gene product] [ncRDeathDB; PMID 24755453]
11. hsa-miR-23b-5p targets the mRNA of [this gene product] [ncRDeathDB; PMID 24755453]
12. Small molecules without a cited paper, each acts on [this gene product]: 10184653, 11626560, 123631, 135410875, 135565923, 176870, 25102847, 25141092, 36314, 49806720, 57379345, 68165256, 71496458, 71731823 [CancerDrugsDB]
13. Dephosphorylation at Tyr2110 by PTPN1 [SIGNOR; PMID 17416557]
14. Phosphorylation at Tyr2110 by PTPN1 [SIGNOR; PMID 17416557]
15. Dephosphorylation at Tyr2114 by PTPN1 [SIGNOR; PMID 17416557]
16. Phosphorylation at Tyr2114 by PTPN1 [SIGNOR; PMID 17416557]
17. Dephosphorylation at Tyr2115 by PTPN1 [SIGNOR; PMID 17416557]
18. Phosphorylation at Tyr2115 by PTPN1 [SIGNOR; PMID 17416557]
19. Dephosphorylation at Tyr2274 by PTPN6 [SIGNOR; PMID 11266449]
20. Phosphorylation at Tyr2274 by PTPN6 [SIGNOR; PMID 11266449]

Intercellular roles and location: cell surface, extracellular, intracellular, plasma membrane, plasma membrane transmembrane, receptor, transmembrane, transmembrane predicted
SignaLink pathways: Receptor tyrosine kinase

Target: ROS1
Identifier: P08922
Protein name: Proto-oncogene tyrosine-protein kinase ROS